SUDS3 (suppressor of defective silencing 3 homolog (S. cerevisiae))
Signalling relations curated in SPIKE. Organism: Homo sapiens.

- Member of: SIN3A complex (complex)
- Interacts with: BRMS1 (Y2H) [PMID 17145710]; HCFC1 (Y2H) [PMID 12670868, 17145710]